TFAM (Homo sapiens): relations recorded in PhosphoSitePlus

TFAM has its phosphorylation controlled by MAPK1 [PMID 24719451, 24768991]; PRKACA [PMID 20068231, 23201127, 35278431].